Organism: Homo sapiens

Ligands in cell-cell communication lists:
1. PAM (Peptidyl-glycine alpha-amidating monooxygenase): listed by NicheNet v2

Receptor: FXYD1
Protein name: Phospholemman